Organism: Homo sapiens
Source: UniProt keyword, keyword

Members (11):
F2, F5, F8, F9, HRG, PLG, PROC, PROS1, SERPINC1, SERPIND1, THBD

Category: Thrombophilia